Reaction: UDP-N-acetyl-alpha-D-muramoyl-L-alanyl-L-glutamate (MNXM1100767) + H(+) (MNXM1) + ADP (MNXM40333) + phosphate (MNXM9) = ATP (MNXM3) + UDP-N-acetyl-alpha-D-muramoyl-L-alanine (MNXM732162) + L-glutamate (MNXM741173)
Mass and charge balanced.

The same reaction in each source database:
- KEGG: ATP + UDP-N-acetylmuramoyl-L-alanine + L-Glutamate <=> ADP + Orthophosphate + UDP-N-acetyl-alpha-D-muramoyl-L-alanyl-L-glutamate
- MetaCyc: L-glutamate + UDP-N-acetyl-alpha-D-muramoyl-L-alanine + ATP => UDP-N-acetyl-alpha-D-muramoyl-L-alanyl-L-glutamate + phosphate + ADP + H+
- Rhea: UDP-N-acetyl-alpha-D-muramoyl-L-alanine + L-glutamate + ATP = UDP-N-acetyl-alpha-D-muramoyl-L-alanyl-L-glutamate + ADP + phosphate + H(+)
- ModelSEED: ATP + L-Glutamate + UDP-N-acetylmuramoyl-L-alanine = ADP + Phosphate + H+ + UDP-N-acetyl-alpha-D-muramoyl-L-alanyl-L-glutamate

Names: UDP-N-acetylmuramoyl-L-alanine---L-glutamate ligase (ADP-forming); UDP-N-acetylmuramoyl-L-alanine--L-glutamate ligase
EC numbers: 6.3.2.53 (UDP-N-acetylmuramoyl-L-alanine--L-glutamate ligase); 6.3.2.aa
Source identifiers: KEGG R12272, MetaCyc RXN-19251, Rhea 58816, ModelSEED rxn47267
MetaNetX MNXR171196
